V-type H+-transporting ATPase subunit D
KEGG ortholog K02149
Symbol: ATPeV1D, ATP6M

## Pathways
- Oxidative phosphorylation (map00190)
- Metabolic pathways (map01100)
- Lysosome (map04142)
- Phagosome (map04145)
- mTOR signaling pathway (map04150)
- Synaptic vesicle cycle (map04721)
- Collecting duct acid secretion (map04966)
- Vibrio cholerae infection (map05110)
- Epithelial cell signaling in Helicobacter pylori infection (map05120)
- Human papillomavirus infection (map05165)
- Rheumatoid arthritis (map05323)

## Modules
- V-type ATPase, eukaryotes (M00160)

## Genes in model organisms
- Homo sapiens (human): ATP6V1D
- Mus musculus (house mouse): Atp6v1d
- Drosophila melanogaster (fruit fly): Vha36-2, Vha36-1, Vha36-3
- Caenorhabditis elegans (nematode): vha-14
- Saccharomyces cerevisiae (budding yeast): VMA8
- Arabidopsis thaliana (thale cress): AT3G58730
- Rattus norvegicus (rat): Atp6v1d
- Danio rerio (zebrafish): atp6v1d
- Schizosaccharomyces pombe (fission yeast): vma8
- Oryza sativa japonica (Japanese rice): 4337176

## Cross-references
- COG: COG1394
- TC: 3.A.2.2

## References
- Chen Y et al. A SNX10/V-ATPase pathway regulates ciliogenesis in vitro and in vivo. Cell Res 22:333-45 (2012) doi:10.1038/cr.2011.134
